Drug: Zileuton (USP/INN)
KEGG drug D00414
Also called: Zyflo (TN)

[Properties]
Formula: C11H12N2O2S
Exact mass: 236.0619
Mol weight: 236.29

[Efficacy]
Antiasthmatic, Arachidonate 5-lipoxygenase inhibitor

[Diseases]
Asthma

[Targets]
ALOX5

[Pathways of the targets]
Arachidonic acid metabolism (hsa00590)

[Classification]
USP drug classification > Respiratory Tract/Pulmonary Agents > Antileukotrienes > Zileuton
Target-based classification of drugs > Enzymes > Oxidoreductases (EC1) > Dioxygenases > ALOX5

[Comment]
Product: D00414<US>

[Cross-references]
CAS: 111406-87-2
PubChem: 7847480
LigandBox: D00414
NIKKAJI: J369.927G
